Organism: Cryptococcus deneoformans (strain B-3501A) (Cryptococcus neoformans var. neoformans serotype D)

Member: Very-long-chain 3-oxoacyl-CoA reductase, gene CNBH0660, UniProt P0CR35, EC 1.1.1.330
  a very-long-chain (3R)-3-hydroxyacyl-CoA + NADP(+) = a very-long-chain 3-oxoacyl-CoA + NADPH + H(+) [RHEA:48680]
  Location: Endoplasmic reticulum membrane; Single-pass membrane protein
  Function: Component of the microsomal membrane bound fatty acid elongation system, which produces the 26-carbon very long-chain fatty acids (VLCFA) from palmitate. Catalyzes the reduction of the 3-ketoacyl-CoA intermediate that is formed in each cycle of fatty acid elongation. VLCFAs serve as precursors for ceramide and sphingolipids.
  Evidence for the pathway: by similarity

Pathway: fatty acid biosynthesis (lipid metabolism) in Cryptococcus deneoformans (strain B-3501A) (Cryptococcus neoformans var. neoformans serotype D).
